Organism: Mus musculus
Source: PhosphoSitePlus regulatory sites

Modified sites with a known effect (1):
- T369 phosphorylation: HPRRRSStS______ | function: molecular association, regulation | protein binding: 14-3-3 epsilon (induced); 14-3-3 gamma (induced) | PMID 26047703

Protein: Dapk2 (death-associated protein kinase 2)
Protein type: EC 2.7.11.1; KINASE; Kinase, protein; Protein kinase, CAMK; Protein kinase, Ser/Thr (non-receptor)
UniProt: Q8VDF3
